Cycloserine
organism not stated, Comparative Toxicogenomics Database, MeSH D003523

Effects on cell and tissue processes:
- Cycloserine affects negative regulation of ceramide biosynthetic process (PMID 24448832)
